ATP8A1 (Homo sapiens): relations recorded in Comparative Toxicogenomics Database
Gene-to-gene relations here were derived automatically, often by joining two papers through a shared chemical. They need not mean that one gene acts on the other.

ATP8A1 has its expression controlled by NOG [PMID 27188386]; PIK3CA [PMID 20453058]; TGFB1 [PMID 30165855].
ATP8A1 is affected by (-)-demecolcine [PMID 23649840]; 17beta-estradiol [PMID 19619570, 30165855, 31614463, 32145629]; 2,3,7,8-tetrachlorodibenzodioxine [PMID 19619570, 19770486, 20106945, 21632981]; 2-palmitoylglycerol [PMID 37199045]; Arsenic Trioxide [PMID 15761015]; CGP 52608 [PMID 28238834]; Copper [PMID 20971185]; Manganese [PMID 17175027]; N(alpha)-methyl-L-tryptophan [PMID 31054353]; Vincristine [PMID 23649840]; aristolochic acid A [PMID 33212167]; calcitriol [PMID 21592394, 26485663]; cyclosporin A [PMID 20106945]; dorsomorphin [PMID 27188386]; doxorubicin [PMID 29803840]; ethyl methanesulfonate [PMID 23649840]; formaldehyde [PMID 23649840]; ivermectin [PMID 32959892]; manganese(II) chloride [PMID 17175027]; mercury dibromide [PMID 26272509, 27188386]; methyl methanesulfonate [PMID 23649840]; methylmercury chloride [PMID 28001369]; p-chloromercuribenzoic acid [PMID 26272509, 27188386]; perfluorooctane-1-sulfonic acid [PMID 27153767]; phenylmercury acetate [PMID 27188386].
ATP8A1 is affected by silicon dioxide [PMID 23806026]; sodium arsenite [PMID 28589171, 28595984, 34032870]; sunitinib [PMID 31533062]; testosterone [PMID 21592394]; trichostatin A [PMID 24935251, 28542535]; valproic acid [PMID 24935251, 25979313].
ATP8A1 is in a complex with RORA.